Testosterone
Ovis aries, Comparative Toxicogenomics Database, MeSH D013739

Testosterone results in increased expression of mRNA:
- CYP19, MIR101, MIR135B, MIR141, MIR150, MIR15B, MIR186, MIR192, MIR193A, MIR203, MIR206, MIR212, MIR22, MIR29A, MIR329, MIR376B, MIR376C, MIR381, MIR451A, MIR452, MIR455, MIR460, MIR495, MIR496, MIR497, MIR554, MIR557, MIR661, MIR672, MIR712, MIR934, SRD5A1 (PMID 22009729)
- EIF4E, G6PC1, GSK3A, GSK3B, IRS1, PIK3CA, RICTOR (PMID 20843997)

Testosterone results in decreased expression of mRNA:
- CYP11A1, MIR10A, MIR1224, MIR1247, MIR129, MIR132, MIR138-1, MIR182, MIR223, MIR325, MIR378A, MIR513B, MIR541, MIR667, MIR759, MIR760, MIR939 (PMID 22009729)
- HSL, INSR, MAPK3 (PMID 20843997)

Testosterone affects the expression of mRNA:
- AKT1, IRS2, MTOR, PPARG (PMID 20843997)

Testosterone results in increased expression of protein:
- AGRP (PMID 21418339)

Interactions in context:
- Flutamide inhibits the reaction [Testosterone results in increased expression of AGRP protein] (PMID 21418339)
- Flutamide inhibits the reaction [Testosterone results in decreased expression of CYP11A1 mRNA] (PMID 22009729)
- [Testosterone co-treated with Flutamide] results in increased expression of CYP19 mRNA (PMID 22009729)
- FSHB protein results in increased secretion of Testosterone (PMID 19587329)
- LHB protein results in increased secretion of Testosterone (PMID 24398026)
- Tetrachlorodibenzodioxin inhibits the reaction [LHB protein results in increased secretion of Testosterone] (PMID 24398026)
- [Testosterone co-treated with Flutamide] results in increased expression of MIR101A mRNA (PMID 22009729)
- [Testosterone co-treated with Flutamide] results in increased expression of MIR105 mRNA (PMID 22009729)
- [Testosterone co-treated with Flutamide] results in increased expression of MIR1181 mRNA (PMID 22009729)
- [Testosterone co-treated with Flutamide] results in decreased expression of MIR1202 mRNA (PMID 22009729)
- [Testosterone co-treated with Flutamide] results in decreased expression of MIR1230 mRNA (PMID 22009729)
- [Testosterone co-treated with Flutamide] results in decreased expression of MIR1235 mRNA (PMID 22009729)
- [Testosterone co-treated with Flutamide] results in decreased expression of MIR133A1 mRNA (PMID 22009729)
- [Testosterone co-treated with Flutamide] results in decreased expression of MIR144 mRNA (PMID 22009729)
- [Testosterone co-treated with Flutamide] results in decreased expression of MIR182 mRNA (PMID 22009729)
- [Testosterone co-treated with Flutamide] results in decreased expression of MIR183 mRNA (PMID 22009729)
- [Testosterone co-treated with Flutamide] results in increased expression of MIR191 mRNA (PMID 22009729)
- Flutamide inhibits the reaction [Testosterone results in increased expression of MIR206 mRNA] (PMID 22009729)
- [Testosterone co-treated with Flutamide] results in increased expression of MIR20B mRNA (PMID 22009729)
- [Testosterone co-treated with Flutamide] results in decreased expression of MIR23A mRNA (PMID 22009729)
- [Testosterone co-treated with Flutamide] results in increased expression of MIR27C mRNA (PMID 22009729)
- [Testosterone co-treated with Flutamide] results in increased expression of MIR29B mRNA (PMID 22009729)
- [Testosterone co-treated with Flutamide] results in increased expression of MIR29C mRNA (PMID 22009729)
- [Testosterone co-treated with Flutamide] results in increased expression of MIR330 mRNA (PMID 22009729)
- [Testosterone co-treated with Flutamide] results in increased expression of MIR363 mRNA (PMID 22009729)
- [Testosterone co-treated with Flutamide] results in increased expression of MIR365B mRNA (PMID 22009729)
- [Testosterone co-treated with Flutamide] results in increased expression of MIR374B mRNA (PMID 22009729)
- [Testosterone co-treated with Flutamide] results in decreased expression of MIR431 mRNA (PMID 22009729)
- [Testosterone co-treated with Flutamide] results in decreased expression of MIR450A1 mRNA (PMID 22009729)
- [Testosterone co-treated with Flutamide] results in increased expression of MIR454 mRNA (PMID 22009729)
- [Testosterone co-treated with Flutamide] results in increased expression of MIR467D mRNA (PMID 22009729)
- [Testosterone co-treated with Flutamide] results in decreased expression of MIR471 mRNA (PMID 22009729)
- [Testosterone co-treated with Flutamide] results in decreased expression of MIR568 mRNA (PMID 22009729)
- [Testosterone co-treated with Flutamide] results in increased expression of MIR891B mRNA (PMID 22009729)
- [Testosterone co-treated with Flutamide] results in decreased expression of MIR93 mRNA (PMID 22009729)
- [Testosterone co-treated with Flutamide] results in increased expression of SRD5A1 mRNA (PMID 22009729)
